GTPBP3 (Homo sapiens): relations recorded in HumanCyc
Pathway Commons derived these pairs by rule from the database's reactions. Any PMIDs belong to those reactions, and may not test the pair.

GTPBP3 catalyses a step that follows the step catalysed by CH25H [PMID 9852097, 12011058, 12370316]; COQ7 [PMID 10501970, 12011058, 12370316]; DIO1 [PMID 12011058, 12370316]; DIO2 [PMID 10403186, 11108274, 12011058, 12370316, 12586771, 18339710 and 1 more]; DIO3 [PMID 7593630, 12011058, 12370316, 12586771, 12746313, 18339710 and 1 more]; DMGDH [PMID 6180732, 12011058, 12370316]; FMO1 [PMID 12011058, 12370316, 32156684]; MOCOS [PMID 12011058, 12370316]; MOCS1 [PMID 12011058, 12370316]; PTGS1 [PMID 1907252, 12011058, 12370316]; PTGS2 [PMID 7568157, 12011058, 12370316, 12391014, 15753205, 16373578]; SCLY [PMID 12011058, 12370316]; SHMT1 [PMID 8505317, 12011058, 12370316]; SHMT2 [PMID 8999870, 12011058, 12370316]; SLC6A6 [PMID 12011058, 12370316]; TYR [PMID 11171088, 12011058, 12370316]; TYRP1 [PMID 12011058, 12370316].
GTPBP3 catalyses a step that precedes the step catalysed by CH25H [PMID 9852097, 12011058, 12370316]; COQ7 [PMID 10501970, 12011058, 12370316]; DHFR [PMID 6323448, 12011058, 12370316]; DHFR2 [PMID 12011058, 12370316, 21876188]; DIO1 [PMID 12011058, 12370316]; DIO2 [PMID 10403186, 11108274, 12011058, 12370316, 12586771, 18339710 and 1 more]; DIO3 [PMID 7593630, 12011058, 12370316, 12586771, 12746313, 18339710 and 1 more]; MOCOS [PMID 12011058, 12370316]; MOCS1 [PMID 12011058, 12370316]; PTGS1 [PMID 1907252, 12011058, 12370316]; PTGS2 [PMID 7568157, 12011058, 12370316, 12391014, 15753205, 16373578]; SCLY [PMID 12011058, 12370316]; TYR [PMID 11171088, 12011058, 12370316]; TYRP1 [PMID 12011058, 12370316].
GTPBP3 controls consumption of acceptor [PMID 12011058, 12370316]; taurine zwitterion [PMID 12011058, 12370316].
GTPBP3 controls production of hydrogen donor [PMID 12011058, 12370316].
GTPBP3 is in a complex with MTO1.